C1a-C2a:*-*:C2c-C2y; C1b-C1y:O2b+*+*-*+C1y+C1y:C2b-C2x; C2b-C1y:*-C1y:C1b+C2c-C1x+C1c; C2b-C1y:*-C1y:C1b+C2c-C1x+C2y; C2b-C2x:*-*:C1b+C2c-C1y+C2y; C2c-C1c:*-*:C1a+C1a+C2b-C1a+C1a+C1y; C2c-C2y:*-*:C1a+C1b+C2b-C1a+C1x+C2x
KEGG reaction class RC02785 (atom-type changes at the reaction centre, the different atoms and the matched atoms)

Substrate-product pairs:
  trans,trans-Farnesyl diphosphate / (+)-gamma-Cadinene
  trans,trans-Farnesyl diphosphate / gamma-Muurolene

Reactions:
  trans,trans-Farnesyl diphosphate <=> (+)-gamma-Cadinene + Diphosphate (R09892)
  trans,trans-Farnesyl diphosphate <=> gamma-Muurolene + Diphosphate (R10005)
